Pathway figure: Interaction and synergism involving fluoropyrimidines and gemcitabine
Paper: Gemcitabine plus capecitabine (Gem–Cape) biweekly in chemorefractory metastatic colorectal cancer. P. Jiménez-Fonseca, et al. Clin Transl Oncol. 2015;17(5):384-392. PMC4544491, F1
Possible Homo sapiens genes, matched automatically to the figure's text: DPYD, TGFB1, UMPS, CDA, DCK, CUX1, NPPA

Caption: Interaction and synergism involving fluoropyrimidines and gemcitabine. Yellow triangles signal the active metabolites of this synergistic combination able to produce direct damage to nucleic acids. The blue pathway refers to normal integration of pyrimidines into DNA and RNA. The purple line represents fluoropyrimidines metabolism, just as the green pathway depicts to gemcitabine intervention. Crossroad and so synergism is located at tymidylate synthase (TS), being inhibited directly by fluoropyrimidine metabolite FdUDP and indirectly by the inhibition of the enzyme that catalyzes TS substratum, dUMP (deoxiuridine monophosphate)
